Pathway figure: Interaction of platelets with the complement system
Paper: Beyond hemostasis, the immunomodulatory nature of platelets. Wanting Wang, et al. Res Pract Thromb Haemost. 2025 Oct;9(7). PMC12514507, F2
Possible Homo sapiens genes, matched automatically to the figure's text: C3, ERVK-3, SELE, SELL, SELP, C1QA, C1QB, C1QBP, C3AR1, ERVK-2

Caption: Interaction of platelets with the complement system. First, P-selectin (CD62L) expressed on the surface of activated platelets, which may act as a receptor for C3b, initiates the complement alternative pathway activation by forming the C3bBb complex, which ultimately leads to an increase of the C5b-9 complexes formation on the platelet surface. Second, the receptor protein gC1qR/P33 on the platelets may initiate activation of the complement classical pathway by binding to C1q. Third, the terminal complement C5b-9 complex (membrane attack complex [MAC] or terminal complement complex [TCC]) alters the direction of platelet membrane potential through depolarization, leading to a procoagulant lipid surface that provides binding sites for the prothrombin activator, thereby further promoting thrombin generation. C3aR, complement component 3a receptor; gC1qR, globular complement C1q receptor
